Reaction: CoA + a plasmenylcholine = an acyl-CoA + a 1-(1-alkenyl)-sn-glycero-3-phosphocholine
Not balanced or not checked.
Compounds:
- CoA (MNXM727276; chebi:57287), C21H32N7O16P3S, charge -4, SMILES CC(C)(COP(=O)([O-])OP(=O)([O-])OC[C@H]1O[C@@H](N2C=NC3=C2N=CN=C3N)[C@H](O)[C@@H]1OP(=O)([O-])[O-])[C@@H](O)C(=O)NCCC(=O)NCCS
- a plasmenylcholine (MNXM730345; metacycM:PLASMENYLCHOLINE), C11H20NO7P*2, charge 0, SMILES [*]/C=C/OC[C@H](COP(=O)([O-])OCC[N+](C)(C)C)OC([*])=O
- an acyl-CoA (MNXM729253; metacycM:ACYL-COA), C22H31N7O17P3S*, charge -4, SMILES [*]C(=O)SCCNC(=O)CCNC(=O)[C@H](O)C(C)(C)COP(=O)([O-])OP(=O)([O-])OC[C@H]1O[C@@H](N2C=NC3=C2N=CN=C3N)[C@H](O)[C@@H]1OP(=O)([O-])[O-]
- a 1-(1-alkenyl)-sn-glycero-3-phosphocholine (MNXM730074; metacycM:CPD-563), C10H21NO6P*, charge 0, SMILES [*]/C=C/OC[C@@H](O)COP(=O)([O-])OCC[N+](C)(C)C

The same reaction in each source database:
- MetaCyc: a 1-(1-alkenyl)-sn-glycero-3-phosphocholine + an acyl-CoA => a plasmenylcholine + coenzyme A

Names: plasmalogen synthase
EC numbers: 2.3.1.25 (plasmalogen synthase)
Source identifiers: MetaCyc PLASMALOGEN-SYNTHASE-RXN
MetaNetX MNXR148012
